Reaction: NAD+ + H2O + Indole-3-acetaldehyde <-> NADH + H+ + Indole-3-acetate (SABIO-RK)
Pathways: Glycolysis/Gluconeogenesis; Metabolic pathways; Tryptophan metabolism
KEGG Reaction: R02678
MetaNetX Reaction: MNXR95744
Rhea Reaction: 30868
MetaCyc Reaction: RXN-10715

Homo sapiens: aldehyde dehydrogenase (NAD+) (EC 1.2.1.3). Source: Isolation and characterization of human liver aldehyde dehydrogenase (PMID 4387261).
  - H2O + NAD+ + Indole-3-acetaldehyde => H+ + NADH + Indole-3-acetate; tissue liver; rate law Michaelis-Menten; pH 7.2, 25 °C; Vmax 7.167e-08 mol s^-1 g^-1, concentration(NAD+) 0.006 M, Km(Indole-3-acetaldehyde) 2.1e-06 M
  - H2O + Indole-3-acetaldehyde + NAD+ => Indole-3-acetate + H+ + NADH; tissue liver; rate law Michaelis-Menten; pH 9.6, 25 °C; Vmax 3.05e-07 mol s^-1 g^-1, Km(Indole-3-acetaldehyde) 1.1e-06 M, concentration(NAD+) 0.006 M
Homo sapiens: aldehyde dehydrogenase (NAD+) (EC 1.2.1.3). Source: Kinetics and Specificity of Human Liver Aldehyde Dehydrogenases toward Aliphatic, Aromatic, and Fused Polycyclic Aldehydes (PMID 8605195).
  - Indole-3-acetaldehyde + NAD+ + H2O => NADH + Indole-3-acetate + H+; tissue liver; pH 9.5, 25 °C; Km(Indole-3-acetaldehyde) 3.1e-07 ± 2e-08 M, kcat 11.33 ± 0.3333 s^-1
Homo sapiens: aldehyde dehydrogenase (NAD+) (EC 1.2.1.3), ALDH2 (P05091). Source: Kinetics and Specificity of Human Liver Aldehyde Dehydrogenases toward Aliphatic, Aromatic, and Fused Polycyclic Aldehydes (PMID 8605195).
  - Indole-3-acetaldehyde + H2O + NAD+ => H+ + Indole-3-acetate + NADH; tissue liver; pH 9.5, 25 °C; Km(Indole-3-acetaldehyde) 1.5e-07 ± 5e-08 M, kcat 9.333 ± 0.6667 s^-1
Rattus norvegicus: aldehyde dehydrogenase [NAD(P)+] (EC 1.2.1.5).
  - H2O + NAD+ + Indole-3-acetaldehyde => H+ + NADH + Indole-3-acetate; rate law Michaelis-Menten; pH 9.6, 25 °C; concentration(NAD+) 0.001 M, Km(Indole-3-acetaldehyde) 0.000147 M, Vmax 9.717e-06 mol s^-1 g^-1